Pentose phosphate pathway in an organism that the file does not name
Subsystem of OptFlux repository model iCyh755, a genome-scale metabolic model of an organism that the file does not name. It holds 13 reactions and 14 genes.
The model file names no subsystems; reactions are grouped by the subsystem or pathway that their identifiers have in BiGG, VMH, KEGG or MetaCyc, so a group may be only a fragment of its pathway.

1. D-Ribose 1,5-phosphomutase (rxn00778), EC 5.4.2.7
   Ribose 1-phosphate <-> ribose-5-phosphate  (cytosol)
   Genes: Cyan8802_2833

2. ATP:D-ribose-5-phosphate pyrophosphotransferase (rxn00770), EC 2.7.6.1
   ATP + ribose-5-phosphate <-> H+ + AMP + PRPP  (cytosol)
   Genes: Cyan8802_3427

3. D-Ribose-5-phosphate ketol-isomerase (rxn00777), EC 5.3.1.6
   ribose-5-phosphate <-> D-Ribulose5-phosphate  (cytosol)
   Genes: Cyan8802_4323

4. 6-Phospho-D-gluconate:NADP+ 2-oxidoreductase (decarboxylating) (rxn01115), EC 1.1.1.44
   NADP + 6-Phospho-D-gluconate <-> CO2 + NADPH + D-Ribulose5-phosphate  (cytosol)
   Genes: Cyan8802_2309

5. D-Ribulose-5-phosphate 3-epimerase (rxn01116), EC 5.1.3.1
   D-Ribulose5-phosphate <-> D-Xylulose5-phosphate  (cytosol)
   Genes: Cyan8802_1646

6. D-Xylulose 5-phosphate D-glyceraldehyde-3-phosphate-lyase (rxn01187), EC 4.1.2.9
   H+ + Phosphate + D-Xylulose5-phosphate -> H2O + Acetylphosphate + Glyceraldehyde3-phosphate  (cytosol)
   Genes: Cyan8802_3603 or Cyan8802_1694

7. Sedoheptulose-7-phosphate:D-glyceraldehyde-3-phosphate (rxn01200), EC 2.2.1.1
   Sedoheptulose7-phosphate + Glyceraldehyde3-phosphate <-> ribose-5-phosphate + D-Xylulose5-phosphate  (cytosol)
   Genes: Cyan8802_0870

8. Sedoheptulose-7-phosphate:D-glyceraldehyde-3-phosphate (rxn01333), EC 2.2.1.2
   Sedoheptulose7-phosphate + Glyceraldehyde3-phosphate <-> D-fructose-6-phosphate + D-Erythrose4-phosphate  (cytosol)
   Genes: Cyan8802_4260 or Cyan8802_2163

9. 2-Deoxy-D-ribose-5-phosphate acetaldehyde-lyase (rxn00784), EC 4.1.2.4
   deoxyribose-5-phosphate -> Acetaldehyde + Glyceraldehyde3-phosphate  (cytosol)
   Genes: Cyan8802_2591

10. ATP:D-Gluconate 6-phosphotransferase (rxn01275), EC 2.7.1.12
   ATP + GLCN -> ADP + 6-Phospho-D-gluconate  (cytosol)
   Genes: Cyan8802_3529

11. 6-Phospho-D-glucono-1,5-lactone lactonohydrolase (rxn01476), EC 3.1.1.31
   H2O + 6-phospho-D-glucono-1-5-lactone -> H+ + 6-Phospho-D-gluconate  (cytosol)
   Genes: Cyan8802_1481

12. 2-dehydro-3-deoxy-D-gluconate-6-phosphate (rxn03884), EC 4.1.2.14
   2-Keto-3-deoxy-6-phosphogluconate -> Pyruvate + Glyceraldehyde3-phosphate  (cytosol)
   Genes: Cyan8802_4401

13. ATP:D-ribose 5-phosphotransferase (rxn00772), EC 2.7.1.15
   ATP + D-Ribose -> H+ + ADP + ribose-5-phosphate  (cytosol)

Genes: Cyan8802_3427, Cyan8802_4323, Cyan8802_2833, Cyan8802_2591, Cyan8802_2309, Cyan8802_1646, Cyan8802_3603, Cyan8802_1694, Cyan8802_0870, Cyan8802_3529, Cyan8802_4260, Cyan8802_2163, Cyan8802_1481, Cyan8802_4401